Organism: Polynucleobacter asymbioticus (strain DSM 18221 / CIP 109841 / QLW-P1DMWA-1) (Polynucleobacter necessarius subsp. asymbioticus)

Member: Cyclic pyranopterin monophosphate synthase, gene moaC (Pnuc_1824), UniProt A4SZX3, EC 4.6.1.17
  (8S)-3',8-cyclo-7,8-dihydroguanosine 5'-triphosphate = cyclic pyranopterin phosphate + diphosphate [RHEA:49580]
  Evidence for the pathway: by sequence model

Pathway: molybdopterin biosynthesis (cofactor biosynthesis) in Polynucleobacter asymbioticus (strain DSM 18221 / CIP 109841 / QLW-P1DMWA-1) (Polynucleobacter necessarius subsp. asymbioticus).
